Enzyme: (-)-pinoresinol reductase
EC 1.23.1.3
Class: Oxidoreductases > Reducing C-O-C group as acceptor > With NADH or NADPH as donor
Systematic name: (-)-lariciresinol:NADP+ oxidoreductase
Also called: pinoresinol/lariciresinol reductase; pinoresinol-lariciresinol reductases; (-)-pinoresinol-(-)-lariciresinol reductase; PLR

[Reaction]
- (-)-lariciresinol + NADP+ = (-)-pinoresinol + NADPH + H+

[Reactions in KEGG]
- (-)-Lariciresinol + NADP+ <=> (-)-Pinoresinol + NADPH + H+ (R10227)

[Substrates]
- (-)-lariciresinol; NADP+

[Products]
- (-)-pinoresinol; NADPH; H+

[Pathways]
- Biosynthesis of various plant secondary metabolites (map00999)
- Biosynthesis of secondary metabolites (map01110)

[Comment]
- The reaction is catalysed in vivo in the opposite direction to that shown. A multifunctional enzyme that usually further reduces the product to (+)-secoisolariciresinol [EC 1.23.1.4, (-)-lariciresinol reductase]. Isolated from the plants Thuja plicata (western red cedar) [1], Linum perenne (perennial flax) [2] and Arabidopsis thaliana (thale cress) [3].

[Orthologs]
- pinoresinol/lariciresinol reductase (PLR, K21568): Arabidopsis PRR1, PRR2

[History]
- EC 1.23.1.3 created 2013

[References]
- Fujita M et al. Recombinant pinoresinol-lariciresinol reductases from western red cedar (Thuja plicata) catalyze opposite enantiospecific conversions. J Biol Chem 274:618-27 (1999) PMID:9872995
- Hemmati S et al. (+)-Pinoresinol/(-)-lariciresinol reductase from Linum perenne Himmelszelt involved in the biosynthesis of justicidin B. FEBS Lett 581:603-10 (2007) PMID:17257599
- Nakatsubo T et al. Characterization of Arabidopsis thaliana pinoresinol reductase, a new type of enzyme involved in lignan biosynthesis. J Biol Chem 283:15550-7 (2008) PMID:18347017
